EC 4.2.1.162: 6-deoxy-6-sulfo-D-gluconate dehydratase

Reaction catalysed:
- 6-deoxy-6-sulfo-D-gluconate = 2-dehydro-3,6-dideoxy-6-sulfo-D-gluconate + H2O
Other names: SG dehydratase
Comments:
- The enzyme, characterized from the bacterium Pseudomonas putida SQ1, participates in a sulfoquinovose degradation pathway.
Class: Lyases (EC 4.-.-.-) > Carbon-oxygen lyases (EC 4.2.-.-) > Hydro-lyases (EC 4.2.1.-)
Rhea reactions: 6-deoxy-6-sulfo-D-gluconate = 2-dehydro-3,6-dideoxy-6-sulfo-D-gluconate + H2O (RHEA:47912)
Cofactors recorded on its proteins: [4Fe-4S] cluster (1)

Swiss-Prot proteins (1 in 1 organisms):
- Pseudomonas putida (Arthrobacter siderocapsulatus): PpSQ1_00400 (P0DOV7)
